Reaction class: C1b-C1y:*-C1y:C1z+O1a-C1y+O1a; C1y-C1y:C1z+*-*+C1y:C1y+O1a-C1y+O1a; C1z-C1y:C1y-*:C1b+C1y+O1a-C1y+C1y+O1a
KEGG reaction class RC01926 (atom-type changes at the reaction centre, the different atoms and the matched atoms)

## Substrate-product pairs
- dTDP-L-rhamnose / dTDP-L-dihydrostreptose

## Reactions
- dTDP-L-rhamnose <=> dTDP-L-dihydrostreptose (R05516)

## Pathways
- Streptomycin biosynthesis (rn00521)
- Metabolic pathways (rn01100)
- Biosynthesis of nucleotide sugars (rn01250)
